Data on one enzyme class from the literature (BRENDA)
Reaction: 3,5-diiodo-L-tyrosine + 2-oxoglutarate = 4-hydroxy-3,5-diiodophenylpyruvate + L-glutamate

Natural substrates and products:
- 3,5-diiodo-L-tyrosine + 2-oxoglutarate -> 3,5-diiodo-4-hydroxyphenylpyruvate + L-glutamate; Rattus norvegicus [Nakano 1967]

Substrates and products:
- no activity with pyruvate as amino acceptor; Rattus norvegicus [Nakano 1967]
- no activity with: D-diiodotyrosine, tyrosine analogues with nitro, amino or hydroxy substituents in position 3 or 3 and 5; Rattus norvegicus [Nakano 1967]
- substrate specificity; Rattus norvegicus [Nakano 1967]
- 3,5-dibromo-L-tyrosine + 2-oxoglutarate -> 3,5-dibromo-4-hydroxyphenylpyruvate + L-glutamate (at 127% the rate of 3,5-diiodo-L-tyrosine); Rattus norvegicus [Nakano 1967]
- 3,5-dichloro-L-tyrosine + 2-oxoglutarate -> 3,5-dichloro-4-hydroxyphenylpyruvate + L-glutamate (at 110% the rate of 3,5-diiodo-L-tyrosine); Rattus norvegicus [Nakano 1967]
- 3,5-diiodo-L-tyrosine + 2-oxoglutarate -> 3,5-diiodo-4-hydroxyphenylpyruvate + L-glutamate (specific for 2-oxoglutarate as amino acceptor); Rattus norvegicus [Nakano 1967]
- 3,5-diiodo-L-tyrosine + oxaloacetate -> 3,5-diiodo-4-hydroxyphenylpyruvate + L-aspartate (30% substitution of 2-oxoglutarate by oxaloacetate as amino acceptor); Rattus norvegicus [Nakano 1967]
- 3-(4-fluorophenyl)alanine + 2-oxoglutarate -> (4-fluorophenyl)pyruvate + L-glutamate (i.e. p-fluoro-DL-phenylalanine, at 3.1% the rate of 3,5-diiodo-L-tyrosine); Rattus norvegicus [Nakano 1967]
- 3-iodo-L-tyrosine + 2-oxoglutarate -> 3-iodo-4-hydroxyphenylpyruvate + L-glutamate (at 76% the rate of 3,5-diiodo-L-tyrosine); Rattus norvegicus [Nakano 1967]
- L-phenylalanine + 2-oxoglutarate -> phenylpyruvate + L-glutamate (at 3.9% the rate of 3,5-diiodo-L-tyrosine); Rattus norvegicus [Nakano 1967]
- L-tryptophan + 2-oxoglutarate -> 3-indole-2-oxopropanoate + L-glutamate (at 3.6% the rate of 3,5-diiodo-L-tyrosine); Rattus norvegicus [Nakano 1967]
- L-tyrosine + 2-oxoglutarate -> (4-hydroxyphenyl)pyruvate + L-glutamate (at 3.9% the rate of 3,5-diiodo-L-tyrosine); Rattus norvegicus [Nakano 1967]

Cofactors:
- pyridoxal 5'-phosphate (required); Rattus norvegicus [Nakano 1967]

Inhibitors (-):
- 3,5-Diiodo-4-hydroxyphenyl-DL-lactic acid; Rattus norvegicus [Nakano 1967]
- 3,5-Diiodo-4-hydroxyphenylacetate (strong inhibition, mixed type); Rattus norvegicus [Nakano 1967]
- 4-chloromercuribenzoate; Rattus norvegicus [Nakano 1967]
- 4-hydroxyphenyl-DL-lactic acid (weak); Rattus norvegicus [Nakano 1967]
- 4-hydroxyphenylacetic acid; Rattus norvegicus [Nakano 1967]
- o-Iodosobenzoate; Rattus norvegicus [Nakano 1967]

KM:
- 1.1-1.3 mM for 3,5-diiodo-L-tyrosine (pH 6.2, 37°C); Rattus norvegicus [Nakano 1967]
- 3.4-3.7 mM for 3,5-Dibromo-L-tyrosine (pH 6.5, 37°C); Rattus norvegicus [Nakano 1967]
- 6.1 mM for 3,5-dichloro-L-tyrosine (pH 6.-L-7, 37°C); Rattus norvegicus [Nakano 1967]
- 6.5 mM for 3-iodo-L-tyrosine (pH 7.4, 37°C); Rattus norvegicus [Nakano 1967]

Specific activity:
- 0.53 µmol/min/mg (partially purified enzyme); Rattus norvegicus [Nakano 1967]

Localisation:
- mitochondrion; Rattus norvegicus [Nakano 1967]

Source tissue:
- kidney; Rattus norvegicus [Nakano 1967]

Molecular weight:
- 80000 Da (gel filtration); Rattus norvegicus [Nakano 1967]

pH optimum:
- 6 (with substrate diiodo-L-tyrosine); Rattus norvegicus [Nakano 1967]
- 6.5 (with substrate dibromo-L-tyrosine, dichloro-L-tyrosine); Rattus norvegicus [Nakano 1967]
- 7-7.5 (with substrate monoiodo-L-tyrosine); Rattus norvegicus [Nakano 1967]

Temperature optimum:
- 37 °C (assay at); Rattus norvegicus [Nakano 1967]

Storage:
- 0°C, 50 mM sodium phosphate buffer, 1 mM EDTA, 1 mM 2-mercaptoethanol, 0.15 M NaCl, approximately 4 mg protein/ml, 40% loss of activity after 1 week; Rattus norvegicus [Nakano 1967]

Purification:
- 30fold; Rattus norvegicus [Nakano 1967]

Enzyme: EC 2.6.1.24: diiodotyrosine transaminase.
Class: Transferases > Transferring nitrogenous groups > Transaminases
Synonyms: aminotransferase, diiodotyrosine, diiodotyrosine aminotransferase, halogenated tyrosine aminotransferase, halogenated tyrosine transaminase
BRENDA pathways: (S)-reticuline biosynthesis; phenylalanine metabolism; tryptophan metabolism; tyrosine metabolism
KEGG pathways: Biosynthesis of secondary metabolites; Isoquinoline alkaloid biosynthesis; Novobiocin biosynthesis; Phenylalanine metabolism; Phenylalanine, tyrosine and tryptophan biosynthesis; Tropane, piperidine and pyridine alkaloid biosynthesis; Tryptophan metabolism; Tyrosine metabolism; Ubiquinone and other terpenoid-quinone biosynthesis
MetaCyc pathways: (S)-reticuline biosynthesis I; 3-(4-hydroxyphenyl)pyruvate biosynthesis; 4-hydroxybenzoate biosynthesis I (eukaryotes); L-phenylalanine biosynthesis I; L-phenylalanine degradation II (anaerobic); L-phenylalanine degradation III; L-phenylalanine degradation IV (mammalian, via side chain); L-phenylalanine degradation VI (reductive Stickland reaction); L-tryptophan degradation IV (via indole-3-lactate); L-tryptophan degradation VIII (to tryptophol); L-tryptophan degradation XIII (reductive Stickland reaction); L-tyrosine biosynthesis I; L-tyrosine degradation I; L-tyrosine degradation II; L-tyrosine degradation III; L-tyrosine degradation IV (to 4-methylphenol); L-tyrosine degradation V (reductive Stickland reaction); atromentin biosynthesis; indole-3-acetate biosynthesis II; indole-3-acetate biosynthesis VI (bacteria); rosmarinic acid biosynthesis I
Protein:
- Rattus norvegicus [Nakano 1967]

References:
[Nakano 1967] Nakano, M. Purification and properties of halogenated tyrosine and thyroid hormone transaminase from rat kidney mitochondria (1967), J. Biol. Chem., 242, 73-81.